PRAG1 (Homo sapiens): relations recorded in PhosphoSitePlus

PRAG1 has its phosphorylation controlled by ABL1 [PMID 15951569, 16493040, 16497976, 17016520, 17389395, 17646646 and 18 more].